Source: MetaCyc pathway diagram

Processes:
1. A(H2) + O2 + ammonia => hydroxylamine + H2O + A
   catalysed by: AMO (AmoC, AmoB, AmoA) (needs or is activated by Zn2+, Fe2+, Cu2+) (inhibited by hydrogen cyanide, acetylene, nitrapyrin, allylthiourea, carbon disulfide, xanthate); PMMOH (PmoB, PmoC, PmoA); ammonia monooxygenase (ammonia monooxygenase β subunit, ammonia monooxygenase α subunit) (needs or is activated by Cu2+ [membrane]) (inhibited by allylthiourea [membrane], diethyldithiocarbamate [membrane])
2. 4 an oxidized c-type cytochrome [extracellular region] + H2O + hydroxylamine => 4 a reduced c-type cytochrome [extracellular region] + 5 H+ + nitrite
   catalysed by: CytL; CytL (needs or is activated by hydrogen cyanide [outer membrane-bounded periplasmic space], phenazine methosulfate [outer membrane-bounded periplasmic space], 8-hydroxyquinoline [outer membrane-bounded periplasmic space]); Hao (needs or is activated by p-hydroxymercuribenzoate, atabrine) (inhibited by allylthiourea, o-phenanthroline, salicylaldoxime, diethyldithiocarbamate, 2,2'-dipyridyl, hydrazine); Otr [outer membrane-bounded periplasmic space]
3. nitrite + a reduced c-type cytochrome + 2 H+ => an oxidized c-type cytochrome + H2O + nitric oxide
   catalysed by: NirS; nitrite reductase (copper containing) (NirK, NirK) (needs or is activated by Cu2+) (inhibited by hydrogen cyanide, diethyldithiocarbamate); NirK (inhibited by diethyldithiocarbamate [outer membrane-bounded periplasmic space])
4. 3 a reduced c-type cytochrome + nitric oxide + 3 H+ => hydroxylamine + 3 an oxidized c-type cytochrome
   catalysed by: Hao
5. 2 H+ [outer membrane-bounded periplasmic space] + 2 a reduced c-type cytochrome [outer membrane-bounded periplasmic space] + 2 nitric oxide [outer membrane-bounded periplasmic space] <=> 2 an oxidized c-type cytochrome [outer membrane-bounded periplasmic space] + nitrous oxide [outer membrane-bounded periplasmic space] + H2O [outer membrane-bounded periplasmic space]
   catalysed by: sNOR (NorS, NorY); nitric oxide reductase (NorB, NorC) (inhibited by a fatty acid [outer membrane-bounded periplasmic space], a cardiolipin [outer membrane-bounded periplasmic space], an L-1-phosphatidyl-sn-glycerol [outer membrane-bounded periplasmic space]); cNOR (NorB, NorC); Hcy; CytS; HAO; CycP [outer membrane-bounded periplasmic space]
6. 2 H+ [outer membrane-bounded periplasmic space] + nitrous oxide [outer membrane-bounded periplasmic space] + 2 a reduced c-type cytochrome [outer membrane-bounded periplasmic space] => 2 an oxidized c-type cytochrome [outer membrane-bounded periplasmic space] + H2O [outer membrane-bounded periplasmic space] + N2 [outer membrane-bounded periplasmic space]
   catalysed by: NosZ (needs or is activated by Cu2+ [outer membrane-bounded periplasmic space]) (inhibited by CO [outer membrane-bounded periplasmic space], nitric oxide [outer membrane-bounded periplasmic space], hydrogen cyanide [outer membrane-bounded periplasmic space], dithionite [outer membrane-bounded periplasmic space], acetylene [outer membrane-bounded periplasmic space], azide [outer membrane-bounded periplasmic space])

This is the pathway nitrifier denitrification

Identifier: PWY-7084
